Lysophospholipid (S1P) receptors
Class: G protein-coupled receptor

Members:
1. S1P1 receptor: S1PR1 (sphingosine-1-phosphate receptor 1)
2. S1P2 receptor: S1PR2 (sphingosine-1-phosphate receptor 2)
3. S1P3 receptor: S1PR3 (sphingosine-1-phosphate receptor 3)
4. S1P4 receptor: S1PR4 (sphingosine-1-phosphate receptor 4)
5. S1P5 receptor: S1PR5 (sphingosine-1-phosphate receptor 5)